AMP biosynthesis via salvage pathway in Xanthomonas campestris pv. campestris (strain B100)

Class: Purine metabolism

Sub-pathway: AMP from ADP
Step 1 of 1: Adenylate kinase, gene adk (xcc-b100_0892), UniProt B0RP52, EC 2.7.4.3
  AMP + ATP = 2 ADP [RHEA:12973]
  Location: Cytoplasm
  Function: Catalyzes the reversible transfer of the terminal phosphate group between ATP and AMP. Plays an important role in cellular energy homeostasis and in adenine nucleotide metabolism.
  Evidence for the pathway: by sequence model

Sub-pathway: AMP from adenine
Step 1 of 1: Adenine phosphoribosyltransferase, gene apt (xcc-b100_1895), UniProt B0RS13, EC 2.4.2.7
  AMP + diphosphate = 5-phospho-alpha-D-ribose 1-diphosphate + adenine [RHEA:16609]
  Location: Cytoplasm
  Function: Catalyzes a salvage reaction resulting in the formation of AMP, that is energically less costly than de novo synthesis.
  Evidence for the pathway: by sequence model
